EC 2.3.1.310: benzoylsuccinyl-CoA thiolase

Class: Transferases (EC 2.-.-.-) > Acyltransferases (EC 2.3.-.-) > Transferring groups other than amino-acyl groups (EC 2.3.1.-)
Reaction catalysed:
- (S)-2-benzoylsuccinyl-CoA + CoA = benzoyl-CoA + succinyl-CoA
Rhea reactions: (S)-2-benzoylsuccinyl-CoA + CoA = benzoyl-CoA + succinyl-CoA (RHEA:74147)
Comments:
- The enzyme, characterized from the bacteria Thauera aromatica and Geobacter metallireducens, participates in an anaerobic toluene degradation pathway.
Pathways recorded on its proteins:
- Xenobiotic degradation; toluene degradation (4)

Swiss-Prot proteins (4 in 2 organisms):
- Geobacter metallireducens (strain ATCC 53774 / DSM 7210 / GS-15): bbsA (Q39VG2), bbsB (Q39VG1)
- Thauera aromatica: bbsA (Q9KJF4), bbsB (Q9KJF3)
